GEF1 (SGD:S000003801)
Organism: Saccharomyces cerevisiae S288C
Type: Gene Ontology causal activity model

Annotated activities:
- GEF1 acts in intracellular iron ion homeostasis [PMID 9520490]
- GEF1 acts in intracellular copper ion homeostasis [PMID 9614122]
- GEF1 has voltage-gated chloride channel activity [PMID 12074596]
Other statements:
- GEF1 (located in Golgi apparatus) [PMID 15710404]
- GEF1 (located in Golgi medial cisterna) [PMID 9614122]
- GEF1 (located in endoplasmic reticulum) [PMID 17662057]
- GEF1 (located in endosome) [PMID 15710404]
- GEF1 (located in fungal-type vacuole) [PMID 17662057]
- GEF1 (located in plasma membrane) [PMID 17662057]